Viridiplantae: enzymatic reactions outside pathways, EC 1.1 (part 2 of 2)

Source: PlantCyc

Reactions (part 2 of 2):
- sn-glycerol 3-phosphate + FAD <=> glycerone phosphate + FADH2 (EC 1.1.99.5; RXN-6841)
   enzyme: glycerol-3-phosphate dehydrogenase [Arabidopsis thaliana], encoded by SDP6 (AT3G10370); located in mitochondrion; evidence: PMID 12586344. Note: SDP6 is a mitochondrial form of glycerol-3-phosphate dehydrogenase that is used to oxidize glycerol-3-phosphate to DHAP and to use the electrons to reduce the mitochondrial ubiquinone pool. The highest gene expression was detected in germinating seeds consistent with its role in storage lipid catabolism and glycerol dissimilation.
- an oxidized electron carrier + glycolate => a reduced two electron carrier + glyoxylate (EC 1.1.99.14; GLYCOLATEDEHYDRO-RXN)
   enzyme: glycolate dehydrogenase [Chlamydomonas reinhardtii], encoded by GDH (Cre06.g288700)
   enzyme: glycolate oxidase [Arabidopsis thaliana], encoded by GDH (AT5G06580); located in plastid
- an alcohol + NADP+ <=> an aldehyde + NADPH + H+ (EC 1.1.1.2; ALCOHOL-DEHYDROGENASE-NADPORNOP+-RXN)
   enzyme: PAR [Rosa x damascena], encoded by AB426519
- an oxidized electron carrier + sn-glycerol 3-phosphate <=> a reduced two electron carrier + glycerone phosphate (EC 1.1.99.5; GLYCEROL-3-PHOSPHATE-DEHYDROGENASE-RXN)
   enzyme: glycerol-3-phosphate dehydrogenase [Arabidopsis thaliana], encoded by SDP6 (AT3G10370); located in mitochondrion; evidence: PMID 12586344. Note: SDP6 is a mitochondrial form of glycerol-3-phosphate dehydrogenase that is used to oxidize glycerol-3-phosphate to DHAP and to use the electrons to reduce the mitochondrial ubiquinone pool. The highest gene expression was detected in germinating seeds consistent with its role in storage lipid catabolism and glycerol dissimilation.
- a ubiquinone + sn-glycerol 3-phosphate [in] => a ubiquinol + glycerone phosphate [in] (EC 1.1.5.3; RXN0-5260)
   enzyme: glycerol-3-phosphate dehydrogenase [Arabidopsis thaliana], encoded by SDP6 (AT3G10370); located in mitochondrion; evidence: PMID 12586344. Note: SDP6 is a mitochondrial form of glycerol-3-phosphate dehydrogenase that is used to oxidize glycerol-3-phosphate to DHAP and to use the electrons to reduce the mitochondrial ubiquinone pool. The highest gene expression was detected in germinating seeds consistent with its role in storage lipid catabolism and glycerol dissimilation.
- 18-hydroxyoleoyl-CoA + NADP+ <=> 18-oxo-oleoyl-CoA + NADPH + H+ (EC 1.1.1; RXN-2121)
   enzyme: ω-hydroxy fatty acid ω-alcohol dehydrogenase [Arabidopsis thaliana], encoded by AT1G72970; evidence: PMID 16404574. Note: Comparative metabolite profiling between wild type plants and the HOTHEAD mutants indicated a deficiency in oxidizing long chain ω-hydroxyfatty acids to ω-oxo fatty acids. The protein sequence of HOTHEAD shares similarity to long-chain fatty acid ω-alcohol dehydrogenase from Candida species.
   enzyme: ω-hydroxyacid dehydrogenase [Solanum tuberosum], gene not recorded. Note: The ω-hydroxyacid dehydrogenase is induced during potato tuber suberization.
- 3-[(4'-methylsulfanyl)butyl]malate + NAD+ => 7-(methylsulfanyl)-2-oxoheptanoate + CO2 + NADH (EC 1.1.1.85; RXNQT-4168)
   enzyme: methylthioalkylmalate dehydrogenase [Arabidopsis thaliana], encoded by AtIMD1 (AT5G14200); evidence: PMID 15849421. Note: The Arabidopsis genome has three isopropylmalate dehydrogenase genes. All three were shown to functionally complement a yeast leu2 mutant, suggesting they are functional isopropylmalate dehydrogenase genes. All three protein sequences have a plastid target signal. The three genes have overlapping yet distinct expression patterns. AtIMD1 (AT5G14200) is highly expressed in roots and cauline leaves, AtIMD2 (At1G80560) is modestly expressed in roots, cauline leaves and flowers, whereas AtIMD3 (At1G31180) is highly expressed in flowers.
- glyoxylate + NADPH + H+ => glycolate + NADP+ (EC 1.1.1.79; GLYOXYLATE-REDUCTASE-NADP+-RXN)
   enzyme: glyoxylate reductase (NADP+) [Arabidopsis thaliana], encoded by HPR3 (AT1G12550); located in plastid; evidence: PMID 9177031, 16666441, 21205613. Note: Three isoforms of glycerate dehydrogenase/hydroxypyruvate reductases (HPRs) are present in the peroxisomes (HPR1), the cytosol (HPR2) [PMID 3548703, 3281657, 16667010, 2039466, 18952776], and also in plastids (HPR3) [PMID 16666441, 21205613]. A minor HPR activity (up to 10%) associated with the chloroplast fraction of pea protoplasts was reported already in 1988. However, the enzyme was identified only in 2011 from Arabidopsis. The deletion of HPR3 by T-DNA insertion mutagenesis results in slightly altered leaf concentrations of the photorespiratory intermediates hydroxypyruvate, (R)-glycerate, and glycine, indicating a disrupted photorespiratory flux, but not in visible alteration of the phenotype. However a triple mutant in HPR1, HPR2, and HPR3 does show increased growth retardation, decreased photochemical efficiency, and reduced oxygen-dependent gas exchange compared with an HPR1/HPR2 double mutant. HPR3 is active with hydroxypyruvate and even more with glyoxylate, and is located in the cholroplasts.
   enzyme: glyoxylate reductase (NADP) [Arabidopsis thaliana], encoded by AT1G17650
   enzyme: glyoxylate reductase (NADP+) [Arabidopsis thaliana], encoded by HPR2 (AT1G79870); located in cytosol; evidence: PMID 9177031. Note: Three isoforms of glycerate dehydrogenase/hydroxypyruvate reductases (HPRs) are present in the peroxisomes (HPR1), the cytosol (HPR2) [PMID 3548703, 3281657, 16667010, 2039466, 18952776], and also in plastids (HPR3) [PMID 16666441, 21205613]. The cytosolic HPR2 preferentially uses NADPH over NADH [PMID 3281657, 16653027]. In contrast to HPR1, HPR2 is inhibited by oxalate, tartronate and phosphohydroxypyruvate [PMID 16667783, 2039466, 21205613]. It is also inhibited by supraoptimal concentrations of hydroxypyruvate [PMID 3281657, 16653027], which may be important in regulation of serine biosynthesis when photorespiration is active. The pool of cytosolic (R)-glycerate used by HPR2 may also serve as substrate for a cytosolic isozyme of EC 2.7.1.31, glycerate 3-kinase [PMID 29129375]. The combined activity of the two enzymes constitutes a cytoplasmic bypass of photorespiration, as the product 3-phospho-D-glycerate will enter glycolysis in the cytosol rather than the Calvin cycle in the chloroplasts.
- 4α-carboxy-4β-methyl-5α-cholesta-8,24-dien-3β-ol + NAD+ => 3-dehydro-4-methylzymosterol + NADH + CO2 (EC 1.1.1.418; RXN-20373)
   enzyme: 3β-hydroxysteroid dehydrogenase/C4-decarboxylase [Arabidopsis thaliana], encoded by AT3BETAHSD/D2 (AT2G26260); evidence: PMID 16835224. Note: The bifunctional Arabidopsis protein encoded by gene 3β-HSD/D2 was shown to complement the yeast strain erg26 deficient in Erg26p which requires ergosterol or cholesterol supplementation for viability. Note: the last seven terminal amino acids of the cloned sequence were replaced with the KKID sequence for efficient targeting of the recombinant protein to the Saccharomyces ER. The activity of the enzyme was also assessed by partial purification of the recombinant protein in the form of microsomal preparations. NAD+ was used a cofactor. A variety of substrates were assayed. It was determined that the enzyme could catalyze both the dehydrogenation and decarboxylation of a number of 3β-hydroxy-4-carboxysterols leading to the formation of their corresponding 3-oxo-C4-decarboxylated products. In addition, it was assessed that the 3-α-configuration was dehydrogenated although with a 50-fold lower activity than its 3β epimer.
   enzyme: 3β-hydroxysteroid dehydrogenase / C4-decarboxylase [Arabidopsis thaliana], encoded by AT3BETAHSD/D1 (AT1G47290); evidence: PMID 16835224. Note: The bifunctional Arabidopsis protein encoded by gene 3β-HSD/D1 was shown to complement the yeast strain erg26 deficient in Erg26p which requires ergosterol or cholesterol supplementation for viability. Note: the last seven terminal amino acids of the cloned sequence were replaced with the KKID sequence for efficient targeting of the recombinant protein to the Saccharomyces ER. The activity of the enzyme was also assessed by partial purification of the recombinant protein in the form of microsomal preparations. NAD+ was used a cofactor. A variety of substrates were assayed. It was determined that the enzyme could catalyze both the dehydrogenation and decarboxylation of a number of 3β-hydroxy-4-carboxysterols leading to the formation of their corresponding 3-oxo-C4-decarboxylated products. In addition, it was assessed that the 3-α-configuration was dehydrogenated although with a 50-fold lower activity than its 3β epimer.
- 3-[(3'-methylsulfanyl)propyl]malate + NAD+ => 6-(methylsulfanyl)-2-oxohexanoate + CO2 + NADH (EC 1.1.1.85; RXNQT-4165)
   enzyme: methylthioalkylmalate dehydrogenase [Arabidopsis thaliana], encoded by AtIMD1 (AT5G14200); evidence: PMID 15849421. Note: The Arabidopsis genome has three isopropylmalate dehydrogenase genes. All three were shown to functionally complement a yeast leu2 mutant, suggesting they are functional isopropylmalate dehydrogenase genes. All three protein sequences have a plastid target signal. The three genes have overlapping yet distinct expression patterns. AtIMD1 (AT5G14200) is highly expressed in roots and cauline leaves, AtIMD2 (At1G80560) is modestly expressed in roots, cauline leaves and flowers, whereas AtIMD3 (At1G31180) is highly expressed in flowers.
- sn-glycerol 3-phosphate + ubiquinone-8 => ubiquinol-8 + glycerone phosphate (EC 1.1.5.3; GLYC3PDEHYDROG-RXN)
   enzyme: glycerol-3-phosphate dehydrogenase [Arabidopsis thaliana], encoded by SDP6 (AT3G10370); located in mitochondrion; evidence: PMID 12586344. Note: SDP6 is a mitochondrial form of glycerol-3-phosphate dehydrogenase that is used to oxidize glycerol-3-phosphate to DHAP and to use the electrons to reduce the mitochondrial ubiquinone pool. The highest gene expression was detected in germinating seeds consistent with its role in storage lipid catabolism and glycerol dissimilation.
- 3-[(7'-methylsulfanyl)heptyl]malate + NAD+ => 10-(methylsulfanyl)-2-oxodecanoate + CO2 + NADH (EC 1.1.1.85; RXNQT-4178)
   enzyme: methylthioalkylmalate dehydrogenase [Arabidopsis thaliana], encoded by AtIMD1 (AT5G14200); evidence: PMID 15849421. Note: The Arabidopsis genome has three isopropylmalate dehydrogenase genes. All three were shown to functionally complement a yeast leu2 mutant, suggesting they are functional isopropylmalate dehydrogenase genes. All three protein sequences have a plastid target signal. The three genes have overlapping yet distinct expression patterns. AtIMD1 (AT5G14200) is highly expressed in roots and cauline leaves, AtIMD2 (At1G80560) is modestly expressed in roots, cauline leaves and flowers, whereas AtIMD3 (At1G31180) is highly expressed in flowers.
- 17β-estradiol + NADP+ <=> estrone + NADPH + H+ (EC 1.1.1.62; ESTRADIOL-17-BETA-DEHYDROGENASE-RXN)
   enzyme: estradiol-17β dehydrogenase / estrone reductase [Arabidopsis thaliana], encoded by AT5G50600; evidence: PMID 17074428, 17616511. Note: HSD1 is a member of the short-chain dehydrogenase / reductase family of enzymes that associates with seed oil bodies in Arabidopsis thaliana [PMID 17074428, 19542545, 17616511]. Several different assays have revealed the multifunctional nature of this protein. An in vitro assay using purified recombinant GST:(Δ1-33)HSD1 (lacking an N-terminal hydrophobic extension) demonstrated the ability of this enzyme to convert estradiol-17β to estrone, indicative of 17β-hydroxysteroid dehydrogenase activity. This activity was confirmed using an oil body fraction generated from Arabidopsis seeds. In addition, this fraction showed 11β-hydroxysteroid dehydrogenase activity through the action of the putative HSD1 on cortisol and corticosterone. The enzyme prep from the oil bodies also showed 17β-hydroxysteroid ketoreductase activity through its ability to reduce estrone. The enzyme was not active against cholesterol or 3-β-hydroxyandrost-5-en-17-one In general, HSD1 appeared to prefer NADPH as a cofactor. To date, the biologically relevant substrates and products for this enzyme have not been found. However, overexpression of this enzyme can lead to increased plant growth and altered brassinosteroid and abscisic acid responses. Transcript levels for this enzyme rise in response to brassinolide.
- an aromatic primary alcohol + NADP+ <=> an aromatic aldehyde + NADPH + H+ (EC 1.1.1.91; ARYL-ALCOHOL-DEHYDROGENASE-NADP+-RXN)
   enzyme: aromatic alcohol dehydrogenase [Arabidopsis thaliana], encoded by AT4G37990; evidence: PMID 11038530. Note: The Arabidopsis enzyme (encoded by ELI3-2, At4G37990) was expressed in E. coli. The recombinant enzyme was assayed in vitro. The best substrate was 2-methoxybenzaldehyde, followed by 3-methoxybenzaldehyde, salicylaldehyde, and benzaldehyde. Low but measurable activity was detected for cinnamaldehyde, 4-coumaraldehyde, coniferaldehyde, and sinapaldehyde. Despite of sequence similarity with mannitol dehydrogenase, the Arabidopsis enzyme had no activity towards mannitol. The enzyme had an absolute requirement for NADPH as cofactor; NADH could not substitute for NADPH.
- (S)-1-phenylethanol + NAD+ <=> H+ + acetophenone + NADH (EC 1.1.1.311; RXN-1302)
   enzyme: PAR [Rosa x damascena], encoded by AB426519
- H+ + 3-hydroxypyruvate + NADPH => D-glycerate + NADP+ (EC 1.1.1; RXN0-300)
   enzyme: glyoxylate reductase (NADP) [Arabidopsis thaliana], encoded by AT1G17650
- C20 3-dehydrosphinganine + NADPH + H+ => C20 sphinganine + NADP+ (EC 1.1.1.102; RXN-12642)
   enzyme: 3-ketodihydrosphinganine reductase (C20) [Arabidopsis thaliana], encoded by TSC10B (AT5G19200); located in endoplasmic reticulum membrane; evidence: PMID 21421810. Note: TSC10B is a 3-ketodihydrosphinganine (KDS) reductase based on genetic complementation of a yeast mutant and direct enzymatic assays using recombinant TSC10B expressed in yeast. GFP-tagged TSC10B localizes in the ER membrane, and, like its yeast ortholog, this Arabidopsis protein appears to have its C-terminus on the cytoplasmic face of the ER, (although this has not been conclusively demonstrated through experimental means). Unlike Tsc10p from yeast, this Arabidopsis protein appears to have its N-terminus on the lumenal face of the ER. There are also some interesting differences in the specificities of the enzymes from the two species. While the yeast Tsc10p enzyme only acts with NADPH, the TSC10A and TSC10B orthologs can also use NADH, albeit with less activity. All three enzymes, including TSC10B seem to be relatively promiscuous and can catalyze the reduction of sphinganines with chain lengths varying from 12 to 20 carbons. And, of the two related genes in Arabidopsis, TSC10A has a unique ability to produce not only the biologically relevant D-erythro form of dihydrosphingosine (DHS), but also the L-threo form that appears to have anti-cancer properties [PMID 17613006, 21421810]. Mutant plants with a disrupted TSC10B gene have altered ionomes and show changes in the levels of Li, K, Rb, B, Ca, Fe, Cd, and Mo in their leaves. TSC10A appears to be responsible for the majority of the KDS reductase activity in Arabidopsis since tsc10a-2 mutants have lost most of this activity, despite the presence of a wild type copy of the TSC10B gene. However, TSC10B likely also contributes to total KDS reductase activity in vivo based on the observation that tsc10a tsc10b double mutants are not viable. Interestingly, in tsc10b-2 mutants, the levels of 3-KDS reductase activity are higher than in wild type plants, but this likely results from the increased level of TSC10A transcripts in these plants.
   enzyme: 3-ketodihydrosphinganine (C20) reductase [Arabidopsis thaliana], encoded by TSC10A (AT3G06060); located in endoplasmic reticulum membrane; evidence: PMID 21421810. Note: TSC10A is a 3-ketodihydrosphinganine (KDS) reductase based on genetic complementation of a yeast mutant and direct enzymatic assays using recombinant TSC10A expressed in yeast. A functional GFP-tagged TSC10A fusion protein localizes in the ER membrane, and, like its yeast ortholog, this Arabidopsis protein appears to have its C-terminus on the cytoplasmic face of the ER, however, unlike Tsc10p from yeast, this Arabidopsis protein appears to have its N-terminus on the lumenal face of the ER. There are also some interesting differences in the specificities of the enzymes from the two species. While the yeast Tsc10p enzyme only acts with NADPH, the TSC10A and TSC10B orthologs can also use NADH, albeit with less activity. All three enzymes, including TSC10A seem to be relatively promiscuous and can catalyze the reduction of sphinganines with chain lengths varying from 12 to 20 carbons. But, of the two related genes in Arabidopsis, TSC10A has a unique ability to produce not only the biologically relevant D-erythro form of dihydrosphingosine (DHS), but also the L-threo form that appears to have anti-cancer properties [PMID 17613006, 21421810]. Mutant plants with a disrupted TSC10A gene have altered ionomes, with increased levels of Na, K, and Rb and decreased levels of Ca, Mg, Fe, and Mo in their leaves. tsc10a-2 mutants also have higher levels of ceramides and hydroxyceramides than wild type plants but their levels of glucosylceramides are reduced. These mutants also have an altered suberin composition and deposition pattern in their roots, possibly as a result of lipid raft perturbations caused by the alterations in sphingolipid metabolism [PMID 21421810, 12949535]. TSC10A appears to be responsible for the majority of the KDS reductase activity in Arabidopsis since tsc10a-2 mutants have lost most of this activity, despite the presence of a wild type copy of the TSC10B gene. However, TSC10B likely also contributes to total KDS reductase activity in vivo based on the observation that tsc10a tsc10b double mutants are not viable.
- 3-[(6'-methylsulfanyl)hexyl]malate + NAD+ => 9-(methylsulfanyl)-2-oxononanoate + CO2 + NADH (EC 1.1.1.85; RXNQT-4174)
   enzyme: methylthioalkylmalate dehydrogenase [Arabidopsis thaliana], encoded by AtIMD1 (AT5G14200); evidence: PMID 15849421. Note: The Arabidopsis genome has three isopropylmalate dehydrogenase genes. All three were shown to functionally complement a yeast leu2 mutant, suggesting they are functional isopropylmalate dehydrogenase genes. All three protein sequences have a plastid target signal. The three genes have overlapping yet distinct expression patterns. AtIMD1 (AT5G14200) is highly expressed in roots and cauline leaves, AtIMD2 (At1G80560) is modestly expressed in roots, cauline leaves and flowers, whereas AtIMD3 (At1G31180) is highly expressed in flowers.
